Nemonapride
KEGG compound C12915

Properties:
  Formula: C21H26ClN3O2
  Exact mass: 387.1714
  Mol weight: 387.90

Comment:
  Same as: D01468

Cross-references:
  CAS: 75272-39-8
  PubChem: 583304
  ChEBI: 31899 64219
  PDB-CCD: AQD[PDBj]
  NIKKAJI: J259.346G
